A mathematical model (Chordata)

Compartments: Compartment (size 1) BTO:0000140

Species
- Responding_Osteoblasts: symbol R; initial 0.0007734; BTO:0001593
- Active_Osteoblasts: symbol B; initial 0.0007282; BTO:0001593
- Active_Osteoclasts: symbol C; initial 0.0009127; BTO:0000968

Rules and equations
- D_B = f0 * d_B
- Phi_C = (C + f0 * C_s) / (C + C_s)
- Phi_L = k3 / k4 * K_L_P * Phi_P * B / (1 + k3 * K / k4 + k1 / (k2 * kO) * (I_O + K_O_P * R / Phi_P)) * (1 + I_L / r_L)
- Phi_P = (Pbar + P_O) / (Pbar + P_S)
- Pbar = I_P / k_P
- P_O = S_P / k_P
- P_S = k6 / k5
- d(R)/dt = D_R * Phi_C - D_B * R / Phi_C
- d(B)/dt = D_B * R / Phi_C - k_B * B
- d(C)/dt = D_C * Phi_L - D_A * Phi_C * C

Parameters
C_s = 0.005; D_A = 0.7; d_B = 0.7; D_C = 0.0021; D_R = 0.0007; f0 = 0.05; I_L = 0; I_O = 0; I_P = 0; K = 10; k1 = 0.01; k2 = 10
k3 = 0.00058; k4 = 0.017; k5 = 0.02; k6 = 3; k_B = 0.189; K_L_P = 3e+06; kO = 0.35; K_O_P = 200000; k_P = 86; r_L = 1000; S_P = 250

This is Lemaire2004 - Role of RANK/RANKL/OPG pathway in bone remodelling process (BioModels BIOMD0000000278).

Organism: Chordata
Publication: PMID 15234198
Annotated as: GO:0046850

This a model from the article:
Modeling the interactions between osteoblast and osteoclast activities in bone remodeling.
Lemaire V, Tobin FL, Greller LD, Cho CR, Suva LJ. J Theor Biol.2004 Aug 7;229(3):293-309. 15234198,
Abstract:
We propose a mathematical model explaining the interactions between osteoblasts and osteoclasts, two cell types specialized in the maintenance of the bone integrity. Bone is a dynamic, living tissue whose structure and shape continuously evolves during life. It has the ability to change architecture by removal of old bone and replacement with newly formed bone in a localized process called remodeling. The model described here is based on the idea that the relative proportions of immature and mature osteoblasts control the degree of osteoclastic activity. In addition, osteoclasts control osteoblasts differentially depending on their stage of differentiation. Despite the tremendous complexity of the bone regulatory system and its fragmentary understanding, we obtain surprisingly good correlations between the model simulations and the experimental observations extracted from the literature. The model results corroborate all behaviors of the bone remodeling system that we have simulated, including the tight coupling between osteoblasts and osteoclasts, the catabolic effect induced by continuous administration of PTH, the catabolic action of RANKL, as well as its reversal by soluble antagonist OPG. The model is also able to simulate metabolic bone diseases such as estrogen deficiency, vitamin D deficiency, senescence and glucocorticoid excess. Conversely, possible routes for therapeutic interventions are tested and evaluated. Our model confirms that anti-resorptive therapies are unable to partially restore bone loss, whereas bone formation therapies yield better results. The model enables us to determine and evaluate potential therapies based on their efficacy. In particular, the model predicts that combinations of anti-resorptive and anabolic therapies provide significant benefits compared with monotherapy, especially for certain type of skeletal disease. Finally, the model clearly indicates that increasing the size of the pool of preosteoblasts is an essential ingredient for the therapeutic manipulation of bone formation. This model was conceived as the first step in a bone turnover modeling platform. These initial modeling results are extremely encouraging and lead us to proceed with additional explorations into bone turnover and skeletal remodeling.
This model corresponds to the core model published in the paper. There is no corresponding plot to reproduce for this model. To obtain each of the 9 plots in the Figure 2 of the reference publication, there are some changes to be made to the core model. The curation figure reproduces figure 2 of the reference publication. There is a corresponding SBML and Copasi files for each of the plot. See curation tab for more details.